EC 2.4.1.20: cellobiose phosphorylase (BRENDA) (part 1 of 3)
Reaction: cellobiose + phosphate = alpha-D-glucose 1-phosphate + D-glucose
Class: Transferases > Glycosyltransferases > Hexosyltransferases
Synonyms: Cbp, cellobiose:orthophosphate alpha-D-glucosyltransferase, CPase, CuCbP, GH94 cellobiose phosphorylase, lactose phosphorylase
BRENDA pathways: cellulose degradation
KEGG pathways: Starch and sucrose metabolism

Protein:
- Cellulomonas gilvus, Acetivibrio thermocellus, Ruminococcus flavefaciens, Cellulomonas sp., Fomes annosus, Thermotoga maritima, Thermotoga maritima MSB8 / DSM 3109 / ATCC 43589, Acetivibrio thermocellus YM4, Cellulomonas uda, Ruminococcus albus, Ruminococcus albus NE1, Saccharophagus degradans, Acetivibrio cellulolyticus, Cellulosilyticum lentocellum, Ruminiclostridium cellulolyticum, Ruminiclostridium cellulolyticum ATCC 35319, Ruminococcus albus 8 [Mieyal 1972, Alexander 1968, Ayers 1959, Sasaki 1983, Sasaki 1988, Kitaoka 1992a, Kitaoka 1992b, Kitaoka 1993, Kitaoka 2001, Rajashekhara 2002, Kim 2002, Hidaka 2004, Nidetzky 2004, Hidaka 2006, Kitaoka 2006, Fushinobu 2008, Yanase 2007, Hong 2008, Suzuki 2010, Hamura 2012, De Groeve 2010, Wildberger 2012, Ye 2012, De Winter 2015, Chomvong 2014]
- further papers [Hamura 2013, Ha 2013, Kim 2019, Chomvong 2017, Liu 2019, Kim 2018b, Lee 2017, Devendran 2016]
- DSM 20108; Cellulomonas uda [Nidetzky 2000]
- strain ATCC 27405; Acetivibrio thermocellus [Tanaka 1995, Zhang 2006]
- strain YM4 (AB013109). To convert cellobiose into amylose: the cellobiose phosphorylase catalyzes phosphorolysis of cellobiose into G1-P and glucose, then alpha-glucan phosphorylase catalyses the polymerization of alpha-1,4-glucan, using G1-P as a carbohydrate donor and maltotetraose as the initial carbohydrate acceptor. Thus, glucosyl moieties of cellobiose molecules are successively transferred to the non-reducing ends of glucan to elongate the chain. The optimal conditions are: thirty milligrams per milliliters (87.7 mM) cellobiose, 30 mM sodium phosphate (pH 7.0), 30 microg/ml cellobiose phosphorylase, 30 microg/ml alpha-glucan phosphorylase, and 75 microM maltotetraose are incubated at 45°C; Acetivibrio thermocellus, Acetivibrio thermocellus YM4 [Ohdan 2007]
- cbp (Q7WTR6); Cellulomonas uda [Zhong 2019]
- cbp (Q7WTR6) (DSM 20108); Cellulomonas uda [De Groeve 2009]
- cbp (Q8VP44); Acetivibrio thermocellus, Acetivibrio thermocellus YM4 [Kino 2008]
- cbp (Q8VP44) (member of glycoside hydrolase family 94); Acetivibrio thermocellus [Bianchetti 2011]
- cbpA (O52504); Thermotoga neapolitana [Yernool 2000]
- cepA (Q59316); Thermoclostridium stercorarium, Thermoclostridium stercorarium NCIB 11754 [Reichenbecher 1997]
- cepA (Q9X2G3); Thermotoga maritima, Thermotoga maritima DSM 3109 [Kim 2018a]
- O66264; Cellulomonas gilvus [Singh 2010]
- THA_1941 (B7IED6); Thermosipho africanus, Thermosipho africanus TCF52B [Wu 2017]

Reaction and mechanism:
- cellobiose + phosphate = alpha-D-glucose 1-phosphate + D-glucose (computational analyses to elucidate the conformational itinerary along the reaction pathway of this enzyme using the substrate binding structure determined from crystal structure, predicted reaction pathway, overview); Cellulomonas gilvus [Fushinobu 2008]
- cellobiose + phosphate = alpha-D-glucose 1-phosphate + D-glucose (reaction proceeds through a random-ordered bi-bi mechanism, by which phosphate and cellobiose bind in random order and D-glucose is released before glucose 1-phosphate); Ruminococcus albus [Hamura 2012]

Natural substrates and products:
- alpha-D-glucose 1-phosphate + D-glucose <=> cellobiose + phosphate; Cellulomonas gilvus, Ruminococcus albus, Cellulomonas uda, Thermosipho africanus [Suzuki 2010, Hamura 2013, Zhong 2019, Wu 2017]
- cellobiose + phosphate -> alpha-D-glucose 1-phosphate + D-glucose; Thermoclostridium stercorarium, Thermoclostridium stercorarium NCIB 11754, Cellulomonas gilvus, Acetivibrio thermocellus, Ruminococcus flavefaciens, Cellulomonas sp., Fomes annosus, Thermotoga maritima, Thermotoga maritima MSB8 / DSM 3109 / ATCC 43589, Acetivibrio thermocellus YM4, Saccharophagus degradans, Acetivibrio cellulolyticus, Cellulosilyticum lentocellum, Ruminiclostridium cellulolyticum, Ruminiclostridium cellulolyticum ATCC 35319, Ruminococcus albus, Ruminococcus albus 8 [Reichenbecher 1997, Mieyal 1972, Alexander 1968, Ayers 1959, Sasaki 1983, Sasaki 1988, Kitaoka 1992a, Kitaoka 1992b, Kitaoka 1993, Tanaka 1995, Kitaoka 2001, Rajashekhara 2002, Kim 2002, Fushinobu 2008, Yanase 2007, Chomvong 2014, Ha 2013, Chomvong 2017, Liu 2019, Kim 2018b, Lee 2017, Devendran 2016]
- cellobiose + phosphate -> alpha-D-glucose 1-phosphate + D-glucose (important for energy efficient catabolism of cellobiose in cytoplasm); Cellulomonas uda [Nidetzky 2000]
- cellobiose + phosphate -> alpha-D-glucose 1-phosphate + D-glucose (nonconventional pathway for glucan utilization); Thermotoga neapolitana [Yernool 2000]
- cellobiose + phosphate <=> alpha-D-glucose 1-phosphate + D-glucose; Cellulomonas uda, Acetivibrio thermocellus, Acetivibrio thermocellus YM4, Ruminococcus albus, Thermosipho africanus [De Groeve 2009, De Winter 2015, Hamura 2013, Zhong 2019, Wu 2017]
- cellobiose + phosphate <=> alpha-D-glucose 1-phosphate + D-glucose (the enzyme shows beta-anomer selective glucosylation activity towards disaccharides); Acetivibrio thermocellus, Acetivibrio thermocellus YM4 [Kino 2008]

Substrates and products:
- beta-glucosylation of alkyls by the enzyme using either cellobiose or alpha-D-glucose 1-phosphate as donors, active with methanol, ethanol, 1-propanol, 2-propanol, 1-butanol, tert-butanol, n-pentanol, n-hexanol, n-heptanol, 1,2-butanediol, 1,3-butanediol, and 1,4-butanediol; Acetivibrio thermocellus, Acetivibrio thermocellus YM4 [Kino 2008]
- beyond its cellobiose phosphorylase activity, this enzyme can use cellobiose and long-chain cellodextrins with a degree of polymerization of greater than 2 as a glucose acceptor, releasing phosphate from alpha-D-glucose 1-phosphate; Thermosipho africanus [Wu 2017]
- no activity detected with glucose-acceptor different from D-glucose; Ruminococcus flavefaciens [Ayers 1959]
- no activity with D-xylose and D-mannose; Ruminococcus flavefaciens [Ayers 1959]
- only disaccharide accepted as substrate; Thermoclostridium stercorarium, Thermoclostridium stercorarium NCIB 11754, Thermotoga neapolitana [Reichenbecher 1997, Yernool 2000]
- 1,5-anhydroglucitol + glucose-1-phosphate -> ?; Cellulomonas gilvus [Hidaka 2006]
- alpha-D -glucose 1-fluoride + D-glucose => cellobiose + fluoride; Cellulomonas uda [Nidetzky 2000, Nidetzky 2004]
- alpha-D-glucose 1-phosphate + 1,5-anhydro-D-glucitol <=> ? + phosphate; Ruminococcus albus, Ruminococcus albus NE1 [Hamura 2012]
- alpha-D-glucose 1-phosphate + 2-deoxy-2-fluoro-D-glucose -> ?; Cellulomonas uda [Nidetzky 2000]
- alpha-D-glucose 1-phosphate + 2-deoxy-D-glucose -> ?; Acetivibrio thermocellus, Cellulomonas gilvus, Cellulomonas uda, Thermotoga maritima, Thermotoga maritima MSB8 / DSM 3109 / ATCC 43589, Acetivibrio thermocellus YM4, Ruminococcus albus [Alexander 1968, Sasaki 1988, Tanaka 1995, Nidetzky 2000, Rajashekhara 2002, Kim 2002, Hamura 2013]
- alpha-D-glucose 1-phosphate + 2-deoxy-D-glucose -> ? (poor substrate); Cellulomonas gilvus [Kitaoka 1992a]
- alpha-D-glucose 1-phosphate + 2-deoxy-D-glucose <=> ? + phosphate; Ruminococcus albus, Ruminococcus albus NE1 [Hamura 2012]
- alpha-D-glucose 1-phosphate + 2-deoxy-D-glucose <=> phosphate + ?; Thermosipho africanus [Wu 2017]
- alpha-D-glucose 1-phosphate + 5a-carba-alpha-D,L-glucopyranose -> 4-O-beta-D-glucopyranosyl-5a-carba-beta-D-glucopyranose + phosphate (very poor substrate); Cellulomonas gilvus [Kitaoka 1993]
- alpha-D-glucose 1-phosphate + 5a-carba-beta-D,L-glucopyranose -> ? (much better substrate than alpha-anomer, 22% of activity with D-glucose); Cellulomonas gilvus [Kitaoka 1993]
- alpha-D-glucose 1-phosphate + 6-deoxy-6-fluoro-D-glucose -> ?; Cellulomonas uda [Nidetzky 2000]
- alpha-D-glucose 1-phosphate + 6-deoxy-D-glucose -> ?; Acetivibrio thermocellus, Cellulomonas gilvus, Cellulomonas uda, Thermotoga maritima, Thermotoga maritima MSB8 / DSM 3109 / ATCC 43589, Acetivibrio thermocellus YM4 [Alexander 1968, Sasaki 1988, Nidetzky 2000, Rajashekhara 2002, Kim 2002]
- alpha-D-glucose 1-phosphate + 6-deoxy-D-glucose -> ? (much better substrate than 2-deoxy-D-glucose); Cellulomonas gilvus [Kitaoka 1992a]
- alpha-D-glucose 1-phosphate + 6-deoxy-D-glucose <=> ? + phosphate; Ruminococcus albus, Ruminococcus albus NE1 [Hamura 2012]
- alpha-D-glucose 1-phosphate + butyl beta-D-glucoside <=> ? + phosphate (no substrate for wild-type); Cellulomonas uda [De Groeve 2010]
- alpha-D-glucose 1-phosphate + cellobiose <=> ? + phosphate (no substrate for wilalpha-D-type); Cellulomonas uda [De Groeve 2010]
- alpha-D-glucose 1-phosphate + D-altrose -> ?; Acetivibrio thermocellus, Cellulomonas gilvus [Alexander 1968, Sasaki 1988]
- alpha-D-glucose 1-phosphate + D-arabinose -> ?; Acetivibrio thermocellus, Cellulomonas gilvus [Alexander 1968, Sasaki 1988]
- alpha-D-glucose 1-phosphate + D-arabinose -> ? (very poor substrate); Acetivibrio thermocellus [Tanaka 1995]
- alpha-D-glucose 1-phosphate + D-arabinose <=> phosphate + ?; Thermosipho africanus [Wu 2017]
- alpha-D-glucose 1-phosphate + D-fructose <=> phosphate + ?; Thermosipho africanus [Wu 2017]
- alpha-D-glucose 1-phosphate + D-galactose <=> phosphate + ?; Thermosipho africanus [Wu 2017]
- alpha-D-glucose 1-phosphate + D-gentobiose <=> ? + phosphate; Ruminococcus albus [Hamura 2012]
- alpha-D-glucose 1-phosphate + D-glucosamine -> 4-O-beta-D-glucopyranosyl-D-glucosamine; Ruminococcus albus [Hamura 2013]
- alpha-D-glucose 1-phosphate + D-glucosamine -> ?; Acetivibrio thermocellus, Cellulomonas gilvus, Cellulomonas uda, Thermotoga maritima [Alexander 1968, Sasaki 1988, Tanaka 1995, Nidetzky 2000, Rajashekhara 2002, Kim 2002]
- alpha-D-glucose 1-phosphate + D-glucosamine -> ? (poor substrate); Cellulomonas gilvus [Kitaoka 1992a]
- alpha-D-glucose 1-phosphate + D-glucosamine <=> ? + phosphate; Ruminococcus albus [Hamura 2012]
- alpha-D-glucose 1-phosphate + D-glucosamine <=> phosphate + ?; Thermosipho africanus [Wu 2017]
- alpha-D-glucose 1-phosphate + D-glucose -> cellobiose + phosphate; Cellulomonas uda [Nidetzky 2000]
- alpha-D-glucose 1-phosphate + D-glucose <=> ? + phosphate; Cellulomonas uda [De Groeve 2010]
- alpha-D-glucose 1-phosphate + D-glucose <=> cellobiose + phosphate; Cellulomonas uda [Nidetzky 2004]
- alpha-D-glucose 1-phosphate + D-glucose <=> cellobiose + phosphate (in synthesis reaction, glucose is best substrate); Ruminococcus albus, Ruminococcus albus NE1 [Hamura 2012]
- alpha-D-glucose 1-phosphate + D-maltose <=> phosphate + ?; Thermosipho africanus [Wu 2017]
- alpha-D-glucose 1-phosphate + D-mannose -> 4-O-beta-D-glucopyranosyl-D-mannose; Ruminococcus albus [Hamura 2013]
- alpha-D-glucose 1-phosphate + D-mannose -> ?; Cellulomonas gilvus, Acetivibrio thermocellus, Cellulomonas uda, Thermotoga maritima [Mieyal 1972, Alexander 1968, Sasaki 1988, Tanaka 1995, Nidetzky 2000, Rajashekhara 2002, Kim 2002]
- alpha-D-glucose 1-phosphate + D-mannose -> ? (poor substrate); Cellulomonas gilvus [Kitaoka 1992a]
- alpha-D-glucose 1-phosphate + D-mannose <=> ? + phosphate; Ruminococcus albus [Hamura 2012]
- alpha-D-glucose 1-phosphate + D-mannose <=> phosphate + ?; Thermosipho africanus [Wu 2017]
- alpha-D-glucose 1-phosphate + D-xylose -> ?; Cellulomonas gilvus, Acetivibrio thermocellus, Cellulomonas uda [Mieyal 1972, Sasaki 1988, Tanaka 1995, Nidetzky 2000]
- alpha-D-glucose 1-phosphate + D-xylose -> ? (higher specific activity than with D-glucose as acceptor); Thermotoga maritima [Rajashekhara 2002]
- alpha-D-glucose 1-phosphate + D-xylose -> ? (no activity with L-isomer); Acetivibrio thermocellus, Thermotoga maritima [Alexander 1968, Rajashekhara 2002, Kim 2002]
- alpha-D-glucose 1-phosphate + D-xylose -> ? (poor substrate); Cellulomonas gilvus [Kitaoka 1992a]
- alpha-D-glucose 1-phosphate + D-xylose <=> ? + phosphate; Ruminococcus albus [Hamura 2012]
- alpha-D-glucose 1-phosphate + D-xylose <=> phosphate + ?; Thermosipho africanus [Wu 2017]
- alpha-D-glucose 1-phosphate + ethyl beta-D-glucoside <=> ? + phosphate (no substrate for wild-type); Cellulomonas uda [De Groeve 2010]
- alpha-D-glucose 1-phosphate + L-fucose -> ?; Acetivibrio thermocellus, Cellulomonas gilvus [Alexander 1968, Sasaki 1988]
- alpha-D-glucose 1-phosphate + L-galactose -> ?; Acetivibrio thermocellus, Cellulomonas gilvus [Alexander 1968, Sasaki 1988]
- alpha-D-glucose 1-phosphate + methyl alpha-D-glucoside <=> ? + phosphate (no substrate for wild-type); Cellulomonas uda [De Groeve 2010]
- alpha-D-glucose 1-phosphate + methyl beta-D-glucoside <=> ? + phosphate (no substrate for wild-type); Cellulomonas uda [De Groeve 2010]
- alpha-D-glucose 1-phosphate + N-acetyl-D-glucosamine -> 4-O-beta-D-glucopyranosyl-N-acetyl-D-glucosamine (substrate for mutant Y648V only); Ruminococcus albus [Hamura 2013]
- alpha-D-glucose 1-phosphate + N-acetyl-D-glucosamine <=> phosphate + ?; Thermosipho africanus [Wu 2017]
- alpha-D-glucose 1-phosphate + phenyl beta-D-glucoside <=> ? + phosphate (no substrate for wild-type); Cellulomonas uda [De Groeve 2010]
- Avicel + phosphate -> ? + D-glucose; Ruminococcus albus, Ruminococcus albus 8 [Devendran 2016]
- beta-D-glucose 1-phosphate + alpha-D-glucopyranosyl fluoride -> beta-cellobiose + HF (beta-D-glucopyranosyl fluoride is not ulilized); Cellulomonas uda [Nidetzky 2000]
- cellobiose + arsenate => D-glucose + alpha-D-glucose 1-arsenate (product: alpha-D-glucose 1-arsenate hydrolyses spontaneously to form D-glucose and arsenate); Cellulomonas uda [Nidetzky 2000]
- cellobiose + phosphate -> alpha-D-glucose 1 phosphate + D-glucose; Cellulomonas uda [Wildberger 2012]
- cellobiose + phosphate -> alpha-D-glucose 1-phosphate + D-glucose; Thermotoga neapolitana, Thermotoga maritima [Yernool 2000, Kim 2019]
- cellobiose + phosphate -> alpha-D-glucose 1-phosphate + D-glucose (CBP catalyzes the phosphorolysis of cellobiose into alpha-D-glucose 1-phosphate and D-glucose with inversion of anomeric configuration, computational docking, overview); Cellulomonas gilvus [Fushinobu 2008]
- cellobiose + phosphate -> alpha-D-glucose 1-phosphate + D-glucose (beta-D-cellobiose is phosphorylyzed faster than alpha-anomer, ordered bi-bi mechanism; product: beta-D-glucose was shown to be the 4 times better acceptor compared to alpha-D-glucose in the reverse reaction); Cellulomonas gilvus [Kitaoka 1992a]
- cellobiose + phosphate -> alpha-D-glucose 1-phosphate + D-glucose (beta-cellobiose preferred over alpha-anomer); Cellulomonas uda, Acetivibrio thermocellus, Acetivibrio thermocellus YM4 [Nidetzky 2000, Kim 2002]
- cellobiose + phosphate -> alpha-D-glucose 1-phosphate + D-glucose (ordered bi-bi mechanism); Acetivibrio thermocellus, Acetivibrio thermocellus YM4 [Kim 2002]
- cellobiose + phosphate -> alpha-D-glucose 1-phosphate + D-glucose (random ordered bi-bi mechanism); Thermotoga maritima, Thermotoga maritima MSB8 / DSM 3109 / ATCC 43589 [Rajashekhara 2002]
- cellobiose + phosphate -> alpha-D-glucose 1-phosphate + D-glucose (sequential bi-bi mechanism); Cellulomonas gilvus, Thermotoga maritima, Thermotoga maritima MSB8 / DSM 3109 / ATCC 43589 [Kitaoka 1992b, Rajashekhara 2002]
- cellobiose + phosphate -> alpha-D-glucose 1-phosphate + D-glucose (ternary-complex kinetic mechanism); Cellulomonas uda [Nidetzky 2000]
- cellobiose + phosphate -> D-glucose 1-phosphate + D-glucose; Acetivibrio thermocellus [Ye 2012]
- cellobiose + phosphate <=> alpha-D-glucose 1-phosphate + D-glucose; Acetivibrio thermocellus, Acetivibrio thermocellus YM4, Ruminococcus albus, Ruminococcus albus NE1 [Kino 2008, Hamura 2012]
- cellobiose + phosphate <=> alpha-D-glucose 1-phosphate + D-glucose (38.6% activity compared to cellotetraose); Thermosipho africanus [Wu 2017]
- cellopentaose + phosphate <=> ? (63.3% activity compared to cellotetraose); Thermosipho africanus [Wu 2017]
- cellotetraose + phosphate <=> ? (100% activity); Thermosipho africanus [Wu 2017]
- cellotriose + phosphate <=> ? (89.7% activity compared to cellotetraose); Thermosipho africanus [Wu 2017]
- D-glucal + 2-deoxy-2-(hydroxymethyl)-beta-D-xylopyranose <=> 2-deoxy-3-O-(2-deoxy-beta-D-arabino-hexopyranosyl)-2-(hydroxymethyl)-beta-D-xylopyranose + ?; Cellulomonas gilvus [Kitaoka 2006]
- D-glucal + D-glucose <=> 2-deoxy-beta-D-arabino-hexopyranosyl-(1->4)-D-glucose + ?; Cellulomonas gilvus [Kitaoka 2006]
- D-glucal + D-mannose <=> 2-deoxy-beta-D-arabino-hexopyranosyl-(1->4)-D-mannose + ?; Cellulomonas gilvus [Kitaoka 2006]
- D-glucal + D-xylose <=> 2-deoxy-beta-D-arabino-hexopyranosyl-(1->4)-D-xylose + ?; Cellulomonas gilvus [Kitaoka 2006]
- D-glucal + phosphate -> 2-deoxy-alpha-D-glucose 1-phosphate (D-glucal is a slow alternative donor substrate for stereospecific glycosyl transfer to phosphate. Reaction follows a stereochemical course where substrate becomes protonated from below its six-membered ring through stereoselective re side attack at C-2. The proposed catalytic mechanism involves direct protonation of D-glucal by the enzyme-bound phosphate, which then performs nucleophilic attack on the reactive C-1 of donor substrate. When offered D-glucose next to D-glucal and phosphate, the enzyme produces 2-deoxy-beta-D-glucosyl-(1->4)-D-glucose and 2-deoxy-alpha-D-glucose 1-phosphate in a ratio governed by mass action of the two acceptor substrates present. Enzymatic synthesis of 2-deoxy-beta-D-glucosyl-(1->4)-D-glucose is effectively promoted by catalytic concentrations of phosphate, suggesting that catalytic reaction proceeds through a quaternary complex of enzyme, D-glucal, phosphate,and D-glucose); Cellulomonas uda [Wildberger 2012]
- gentiobiose + alpha-D-glucose 1-phosphate -> ?; Cellulomonas gilvus [Hidaka 2006]
- gentiobiose + phosphate <=> ?; Thermosipho africanus [Wu 2017]
- isomaltose + alpha-D-glucose 1-phosphate -> ?; Cellulomonas gilvus [Hidaka 2006]
- lactose + phosphate <=> alpha-D-galactose 1-phosphate + D-glucose; Cellulomonas uda [De Groeve 2009]
- melibiose + alpha-D-glucose 1-phosphate -> ?; Cellulomonas gilvus [Hidaka 2006]
- phosphoric acid swollen cellulose + phosphate -> ? + D-glucose; Ruminococcus albus, Ruminococcus albus 8 [Devendran 2016]
- sugarcane bagasse + phosphate -> ? + D-glucose; Ruminococcus albus, Ruminococcus albus 8 [Devendran 2016]

Metals and ions:
- no influence of metal ions on reaction; Acetivibrio thermocellus [Tanaka 1995]
- Mg2+ (1 mM used in assay conditions); Thermosipho africanus [Wu 2017]
- Mg2+ (not required); Acetivibrio thermocellus, Cellulomonas gilvus [Kitaoka 1993, Tanaka 1995]
- Mg2+ (required); Cellulomonas gilvus [Sasaki 1983, Sasaki 1988]

Activators (+):
- dithiothreitol; Acetivibrio thermocellus [Tanaka 1995]

Inhibitors (-):
- 4-deoxy-D-glucose (competitive with D-glucose, dead end inhibitor); Cellulomonas uda [Nidetzky 2000]
- 4-thio-cellobiose (weak inhibition in both directions of reaction); Cellulomonas uda [Nidetzky 2000]
- 6-deoxy-D-glucose (substrate inhibition); Cellulomonas gilvus [Kitaoka 1992a]
- alpha-oxogluconate; Cellulomonas gilvus [Sasaki 1983, Sasaki 1988]
- cellobiose; Cellulomonas gilvus [Kitaoka 1992b]
- cellobiose (substrate inhibition, competitive with glucose-1-phosphate); Cellulomonas uda [Nidetzky 2000]
- D-cellobiose; Cellulomonas gilvus [Kitaoka 1992b]
- D-glucosamine (substrate inhibition); Cellulomonas gilvus [Kitaoka 1992a]
- D-glucose (inhibition of the synthetic reaction, binds competitively at the glucose 1-phosphate site and uncompetitvely at the ternary enzyme-glucose 1-phosphate-glucose complex); Ruminococcus albus [Hamura 2012]
- D-glucose (mixed type inhibition against cellobiose, pure beta-D-glucose inhibits stronger than mixture of both anomers); Cellulomonas uda [Nidetzky 2000]
- D-glucose (product inhibition); Acetivibrio thermocellus [Alexander 1968]
- D-glucose (strong inhibition at high concentrations); Acetivibrio thermocellus [Tanaka 1995]
- D-glucose (substrate inhibition); Cellulomonas uda [Nidetzky 2004]
- D-glucose (substrate inhibition, competitive with glucose-1-phosphate); Cellulomonas gilvus, Thermotoga maritima, Acetivibrio thermocellus [Kitaoka 1992a, Rajashekhara 2002, Kim 2002]
- D-glucose 1-phosphate; Thermotoga maritima [Rajashekhara 2002]
- D-glucose 1-phosphate (substrate inhibition, competitive with cellobiose); Cellulomonas uda [Nidetzky 2000]
- glucono-delta-lactone (very weak); Cellulomonas gilvus [Sasaki 1983, Sasaki 1988]
- N-ethylmaleimide; Acetivibrio thermocellus [Tanaka 1995]
- N-ethylmaleimide (56% inhibition at 0.5 mM); Cellulomonas gilvus [Sasaki 1983, Sasaki 1988]
- Nojirimycin; Cellulomonas gilvus [Mieyal 1972]
- Nojirimycin (competitive with respect to cellobiose); Cellulomonas gilvus [Sasaki 1983, Sasaki 1988]
- p-chloromercuribenzoate (complete inhibition at 0.02 mM); Cellulomonas gilvus [Sasaki 1983, Sasaki 1988]
- xylose (mixed-type inhibitor); Saccharophagus degradans [Chomvong 2014]

References:
[Reichenbecher 1997] Reichenbecher, M.; Lottspeich, F.; Bronnenmeier, K. Purification and properties of a cellobiose phosphorylase (CepA) and a cellodextrin phosphorylase (CepB) from the cellulolytic thermophile Clostridium stercorarium (1997), Eur. J. Biochem., 247, 262-267.
[Mieyal 1972] Mieyal, J.J.; Abeles, R.H. Disaccharide phosphorylases (1972), The Enzymes, 3rd Ed. (Boyer, P. D. , ed. ), 7, 515-532.
[Alexander 1968] Alexander, J.K. Purification and specificity of cellobiose phosphorylase from Clostridium thermocellum (1968), J. Biol. Chem., 243, 2899-2904.
[Ayers 1959] Ayers, W. Phosphorolysis and synthesis of cellobiose by cell extracts from Ruminococcus flavefaciens (1959), J. Biol. Chem., 234, 2819-2822.
[Sasaki 1983] Sasaki, T.; Tanaka, T.; Nakagawa, S.; Kainuma, K. Purification and properties of Cellvibrio gilvus cellobiose phosphorylase (1983), Biochem. J., 209, 803-807.
[Sasaki 1988] Sasaki, T. Cellobiose phosphorylase from Cellovibrio gilvus (1988), Methods Enzymol., 160, 468-472.
[Kitaoka 1992a] Kitaoka, M.; Sasaki, T.; Taniguchi, H. Synthetic reaction of Cellvibrio gilvus cellobiose phosphorylase (1992), J. Biochem., 112, 40-44.
[Kitaoka 1992b] Kitaoka, M.; Sasaki, T.; Taniguchi, H. Phosphorolytic reaction of Cellvibrio gilvus cellobiose phosphorylase (1992), Biosci. Biotechnol. Biochem., 56, 652-655.
[Kitaoka 1993] Kitaoka, M.; Ogawa, S.; Taniguchi, H. A cellobiose phosphorylase from Cellvibrio gilvus recognizes only the beta-D-form of 5alpha-carba-glucopyranose (1993), Carbohydr. Res., 247, 355-359.
[Tanaka 1995] Tanaka, K.; Kawaguchi, T.; Imada, Y.; Ooi, T.; Arai, M. Purification and properties of cellobiose phosphorylase from Clostridium thermocellum (1995), J. Ferment. Bioeng., 79, 212-216.
[Nidetzky 2000] Nidetzky, B.; Eis, C.; Albert, M. Role of non-covalent enzyme-substrate interactions in the reaction catalysed by cellobiose phosphorylase from Cellulomonas uda (2000), Biochem. J., 351, 649-659.
[Yernool 2000] Yernool, D.A.; McCarthy, J.K.; Eveleigh, D.E.; Bok, J.D. Cloning and characterization of the glucooligosaccharide catabolic pathway beta-glucan glucohydrolase and cellobiose phosphorylase in the marine hyperthermophile Thermotoga neapolitana (2000), J. Bacteriol., 182, 5172-5179.
[Kitaoka 2001] Kitaoka, M.; Aoyagi, C.; Hayashi, K. Colorimetric quantification of cellobiose employing cellobiose phosphorylase (2001), Anal. Biochem., 292, 163-166.
[Rajashekhara 2002] Rajashekhara, E.; Kitaoka, M.; Kim, Y.K.; Hayashi, K. Characterization of a cellobiose phosphorylase from a hyperthermophilic eubacterium, Thermotoga maritima MSB8 (2002), Biosci. Biotechnol. Biochem., 66, 2578-2586.
[Kim 2002] Kim, Y.K.; Kitaoka, M.; Krishnareddy, M.; Mori, Y.; Hayashi, K. Kinetic studies of a recombinant cellobiose phosphorylase (CBP) of the Clostridium thermocellum YM4 strain expressed in Escherichia coli (2002), J. Biochem., 132, 197-203.
[Hidaka 2004] Hidaka, M.; Kitaoka, M.; Hayashi, K.; Wakagi, T.; Shoun, H.; Fushinobu, S. Crystallization and preliminary X-ray analysis of cellobiose phosphorylase from Cellvibrio gilvus (2004), Acta Crystallogr. Sect. D, 60, 1877-1878.
[Nidetzky 2004] Nidetzky, B.; Griessler, R.; Schwarz, A.; Splechtna, B. Cellobiose phosphorylase from Cellulomonas uda: gene cloning and expression in Escherichia coli, and application of the recombinant enzyme in a 'glycosynthase-type' reaction (2004), J. Mol. Catal. B, 29, 241-248.
[Zhang 2006] Zhang, Y.H.; Lynd, L.R. Biosynthesis of radiolabeled cellodextrins by the Clostridium thermocellum cellobiose and cellodextrin phosphorylases for measurement of intracellular sugars (2006), Appl. Microbiol. Biotechnol., 70, 123-129.
[Hidaka 2006] Hidaka, M.; Kitaoka, M.; Hayashi, K.; Wakagi, T.; Shoun, H.; Fushinobu, S. Structural dissection of the reaction mechanism of cellobiose phosphorylase (2006), Biochem. J., 398, 37-43.
[Kitaoka 2006] Kitaoka, M.; Nomura, S.; Yoshida, M.; Hayashi, K. Reaction on D-glucal by an inverting phosphorylase to synthesize derivatives of 2-deoxy-beta-D-arabino-hexopyranosyl-(1-->4)-D-glucose (2II-deoxycellobiose) (2006), Carbohydr. Res., 341, 545-549.
[Ohdan 2007] Ohdan, K.; Fujii, K.; Yanase, M.; Takaha, T.; Kuriki, T. Phosphorylase coupling as a tool to convert cellobiose into amylose (2007), J. Biotechnol., 127, 496-502.
[Fushinobu 2008] Fushinobu, S.; Mertz, B.; Hill, A.D.; Hidaka, M.; Kitaoka, M.; Reilly, P.J. Computational analyses of the conformational itinerary along the reaction pathway of GH94 cellobiose phosphorylase (2008), Carbohydr. Res., 343, 1023-1033.
[Yanase 2007] Yanase, M.; Takaha, T.; Kuriki, T. Developing and engineering enzymes for manufacturing amylose (2007), J. Appl. Glycosci., 54, 125-131.
[Hong 2008] Hong, J.; Wang, Y.; Ye, X.; Zhang, Y.H. Simple protein purification through affinity adsorption on regenerated amorphous cellulose followed by intein self-cleavage (2008), J. Chromatogr. A, 1194, 150-154.
[Kino 2008] Kino, K.; Satake, R.; Morimatsu, T.; Kuratsu, S.; Shimizu, Y.; Sato, M.; Kirimura, K. A new method of synthesis of alkyl beta-glycosides using sucrose as sugar donor (2008), Biosci. Biotechnol. Biochem., 72, 2415-2417.
[Suzuki 2010] Suzuki, M.; Kaneda, K.; Nakai, Y.; Kitaoka, M.; Taniguchi, H. Synthesis of cellobiose from starch by the successive actions of two phosphorylases (2010), N. Biotechnol., 26, 137-142.
[De Groeve 2009] De Groeve, M.; De Baere, M.; Hoflack, L.; Desmet, T.; Vandamme, E.; Soetaert, W. Creating lactose phosphorylase enzymes by directed evolution of cellobiose phosphorylase (2009), Protein Eng., 22, 393-399.
[Bianchetti 2011] Bianchetti, C.; Elsen, N.; Fox, B.; Phillips, G. Structure of cellobiose phosphorylase from Clostridium thermocellum in complex with phosphate (2011), Acta Crystallogr. Sect. F, 67, 1345-1349.
[Hamura 2012] Hamura, K.; Saburi, W.; Abe, S.; Morimoto, N.; Taguchi, H.; Mori, H.; Matsui, H. Enzymatic characteristics of cellobiose phosphorylase from Ruminococcus albus NE1 and kinetic mechanism of unusual substrate inhibition in reverse phosphorolysis (2012), Biosci. Biotechnol. Biochem., 76, 812-818.
[De Groeve 2010] De Groeve, M.R.; Remmery, L.; Van Hoorebeke, A.; Stout, J.; Desmet, T.; Savvides, S.N.; Soetaert, W. Construction of cellobiose phosphorylase variants with broadened acceptor specificity towards anomerically substituted glucosides (2010), Biotechnol. Bioeng., 107, 413-420.
[Singh 2010] Singh, S.; Purohit, M.; Aoyagi, C.; Kitaoka, M.; Hayashi, K. Effect of growth temperature, induction, and molecular chaperones on the solubilization of over-expressed cellobiose phosphorylase from Cellvibrio gilvus under in vivo conditions (2010), Biotechnol. Bioprocess Eng., 15, 273-276.
[Wildberger 2012] Wildberger, P.; Brecker, L.; Nidetzky, B. Examining the role of phosphate in glycosyl transfer reactions of Cellulomonas uda cellobiose phosphorylase using D-glucal as donor substrate (2012), Carbohydr. Res., 356, 224-232.
[Ye 2012] Ye, X.; Zhang, C.; Zhang, Y.H. Engineering a large protein by combined rational and random approaches: stabilizing the Clostridium thermocellum cellobiose phosphorylase (2012), Mol. Biosyst., 8, 1815-1823.
[De Winter 2015] De Winter, K.; Van Renterghem, L.; Wuyts, K.; Pelantova, H.; Kren, V.; Soetaert, W.; Desmet, T. Chemoenzymatic synthesis of beta-D-glucosides using cellobiose phosphorylase from Clostridium thermocellum (2015), Adv. Synth. Catal., 357, 1961-1969.
[Chomvong 2014] Chomvong, K.; Kordic, V.; Li, X.; Bauer, S.; Gillespie, A.E.; Ha, S.J.; Oh, E.J.; Galazka, J.M.; Jin, Y.S.; Cate, J.H. Overcoming inefficient cellobiose fermentation by cellobiose phosphorylase in the presence of xylose (2014), Biotechnol. Biofuels, 7, 85.
[Hamura 2013] Hamura, K.; Saburi, W.; Matsui, H.; Mori, H. Modulation of acceptor specificity of Ruminococcus albus cellobiose phosphorylase through site-directed mutagenesis (2013), Carbohydr. Res., 379, 21-25.
[Ha 2013] Ha, S.; Galazka, J.; Joong Oh, E.; Kordic, V.; Kim, H.; Jin, Y.; Cate, J. Energetic benefits and rapid cellobiose fermentation by Saccharomyces cerevisiae expressing cellobiose phosphorylase and mutant cellodextrin transporters (2013), Metab. Eng., 15, 134-143.
[Kim 2018a] Kim, S.; Himmel, M.; Bomble, Y.; Westpheling, J. Expression of a cellobiose phosphorylase from Thermotoga maritima in Caldicellulosiruptor bescii improves the phosphorolytic pathway and results in a dramatic increase in cellulolytic activity (2018), Appl. Environ. Microbiol., 84, e02348-17 .
[Kim 2019] Kim, S.K.; Chung, D.; Himmel, M.E.; Bomble, Y.J.; Westpheling, J. Heterologous co-expression of two beta-glucanases and a cellobiose phosphorylase resulted in a significant increase in the cellulolytic activity of the Caldicellulosiruptor bescii exoproteome (2019), J. Ind. Microbiol. Biotechnol., 46, 687-695 .
[Chomvong 2017] Chomvong, K.; Lin, E.; Blaisse, M.; Gillespie, A.E.; Cate, J.H. Relief of xylose binding to cellobiose phosphorylase by a single distal mutation (2017), ACS Synth. Biol., 6, 206-210 .
[Zhong 2019] Zhong, C.; Luley-Goedl, C.; Nidetzky, B. Product solubility control in cellooligosaccharide production by coupled cellobiose and cellodextrin phosphorylase (2019), Biotechnol. Bioeng., 116, 2146-2155 .
[Liu 2019] Liu, N.; Fosses, A.; Kampik, C.; Parsiegla, G.; Denis, Y.; Vita, N.; Fierobe, H.P.; Perret, S. In vitro and in vivo exploration of the cellobiose and cellodextrin phosphorylases panel in Ruminiclostridium cellulolyticum implication for cellulose catabolism (2019), Biotechnol. Biofuels, 12, 208 .
[Kim 2018b] Kim, H.; Oh, E.J.; Lane, S.T.; Lee, W.H.; Cate, J.H.D.; Jin, Y.S. Enhanced cellobiose fermentation by engineered Saccharomyces cerevisiae expressing a mutant cellodextrin facilitator and cellobiose phosphorylase (2018), J. Biotechnol., 275, 53-59 .
[Lee 2017] Lee, W.H.; Jin, Y.S. Evaluation of ethanol production activity by engineered Saccharomyces cerevisiae fermenting cellobiose through the phosphorolytic pathway in simultaneous saccharification and fermentation of cellulose (2017), J. Microbiol. Biotechnol., 27, 1649-1656 .
[Devendran 2016] Devendran, S.; Abdel-Hamid, A.; Evans, A.; Iakiviak, M.; Kwon, I.; MacKie, R.; Cann, I. Multiple cellobiohydrolases and cellobiose phosphorylases cooperate in the ruminal bacterium Ruminococcus albus 8 to degrade cellooligosaccharides (2016), Sci. Rep., 6, 35342 .
[Wu 2017] Wu, Y.; Mao, G.; Fan, H.; Song, A.; Zhang, Y.P.; Chen, H. Biochemical properties of GH94 cellodextrin phosphorylase THA_1941 from a thermophilic eubacterium Thermosipho africanus TCF52B with cellobiose phosphorylase activity (2017), Sci. Rep., 7, 4849 .